UMP biosynthesis via de novo pathway in Rhizobium leguminosarum bv. trifolii (strain WSM2304)

Class: Pyrimidine metabolism

Sub-pathway: (S)-dihydroorotate from bicarbonate
Step 2 of 3: Aspartate carbamoyltransferase catalytic subunit, gene pyrB (Rleg2_1299), UniProt B5ZYQ2, EC 2.1.3.2
  carbamoyl phosphate + L-aspartate = N-carbamoyl-L-aspartate + phosphate + H(+) [RHEA:20013]
  Function: Catalyzes the condensation of carbamoyl phosphate and aspartate to form carbamoyl aspartate and inorganic phosphate, the committed step in the de novo pyrimidine nucleotide biosynthesis pathway.
  Evidence for the pathway: by sequence model
Step 3 of 3: Dihydroorotase, gene pyrC (Rleg2_0129), UniProt B5ZNS1, EC 3.5.2.3
  (S)-dihydroorotate + H2O = N-carbamoyl-L-aspartate + H(+) [RHEA:24296]
  Cofactors: Zn(2+)
  Evidence for the pathway: by sequence model

Sub-pathway: orotate from (S)-dihydroorotate (quinone route)
Step 1 of 1: Dihydroorotate dehydrogenase (quinone), gene pyrD (Rleg2_0193), UniProt B5ZPH6, EC 1.3.5.2
  (S)-dihydroorotate + a quinone = orotate + a quinol [RHEA:30187]
  Cofactors: FMN
  Location: Cell membrane; Peripheral membrane protein
  Function: Catalyzes the conversion of dihydroorotate to orotate with quinone as electron acceptor.
  Evidence for the pathway: by sequence model

Sub-pathway: UMP from orotate
Step 1 of 2: Orotate phosphoribosyltransferase, gene pyrE (Rleg2_0134), UniProt B5ZNS6, EC 2.4.2.10
  orotidine 5'-phosphate + diphosphate = orotate + 5-phospho-alpha-D-ribose 1-diphosphate [RHEA:10380]
  Cofactors: Mg(2+)
  Function: Catalyzes the transfer of a ribosyl phosphate group from 5-phosphoribose 1-diphosphate to orotate, leading to the formation of orotidine monophosphate (OMP).
  Evidence for the pathway: by sequence model
Step 2 of 2: Orotidine 5'-phosphate decarboxylase, gene pyrF (Rleg2_4325), UniProt B5ZYG6, EC 4.1.1.23
  orotidine 5'-phosphate + H(+) = UMP + CO2 [RHEA:11596]
  Evidence for the pathway: by sequence model
